Ortholog: arginine:ornithine antiporter / lysine permease
KEGG ortholog K03758
Symbol: arcD, lysl, lysP

[Functional classification]
  KEGG Orthology (KO) > Brite Hierarchies > Protein families: signaling and cellular processes > Transporters
  Transporters > Other transporters > Electrochemical potential-driven transporters

[Genes in model organisms]
  Escherichia coli K-12 MG1655: ydgI
  Bacillus subtilis subsp. subtilis 168: lysP
  Pseudomonas aeruginosa PAO1: PA1194, arcD

[Cross-references]
  COG: COG0531
  TC: 2.A.3.2

[References]
  Bourdineaud JP et al. Characterization of the arcD arginine:ornithine exchanger of Pseudomonas aeruginosa. Localization in the cytoplasmic membrane and a topological model. J Biol Chem 268:5417-24 (1993) PMID:8449902
  Seep-Feldhaus AH et al. Molecular analysis of the Corynebacterium glutamicum lysl gene involved in lysine uptake. Mol Microbiol 5:2995-3005 (1991) PMID:1667221
  Rodionov DA et al. Regulation of lysine biosynthesis and transport genes in bacteria: yet another RNA riboswitch? Nucleic Acids Res 31:6748-57 (2003) doi:10.1093/nar/gkg900
